Organism: Burkholderia thailandensis (strain ATCC 700388 / DSM 13276 / CCUG 48851 / CIP 106301 / E264)

Member: Glycogen synthase, gene glgA (BTH_II0940), UniProt Q2T6R2, EC 2.4.1.21
  [(1->4)-alpha-D-glucosyl](n) + ADP-alpha-D-glucose = [(1->4)-alpha-D-glucosyl](n+1) + ADP + H(+) [RHEA:18189]
  Function: Synthesizes alpha-1,4-glucan chains using ADP-glucose.
  Evidence for the pathway: by sequence model
Member: 1,4-alpha-glucan branching enzyme GlgB, gene glgB (BTH_II0939), UniProt Q2T6R3, EC 2.4.1.18
  Transfers a segment of a (1->4)-alpha-D-glucan chain to a primary hydroxy group in a similar glucan chain.
  Function: Catalyzes the formation of the alpha-1,6-glucosidic linkages in glycogen by scission of a 1,4-alpha-linked oligosaccharide from growing alpha-1,4-glucan chains and the subsequent attachment of the oligosaccharide to the alpha-1,6 position.

Pathway: glycogen biosynthesis (glycan biosynthesis) in Burkholderia thailandensis (strain ATCC 700388 / DSM 13276 / CCUG 48851 / CIP 106301 / E264).
